Pathway figure: Death receptor signaling and programmed necrosis
Paper: Neuronal Cell Death in Neonatal Hypoxia-Ischemia. Frances J. Northington, et al. Ann Neurol. ;69(5):743-758. PMC4000313, F2
Text mining of the figure suggests these Homo sapiens genes: BID, FADD, TRADD
Text mining of the figure suggests these Mus musculus genes: Rip, Bid, Fadd, Tradd

Caption: Death receptor signaling and programmed necrosis. This diagram summarizes the possible pleiotropic outcomes following death receptor activation and the signaling pathways leading to these outcomes. Ligand binding to and trimerization of death domain containing members of the TNF receptor superfamily, recruits FADD, a death effector domain containing adaptor protein and procaspase 8, forming the DISC. Signaling for apoptosis then proceeds via the extrinsic or intrinsic pathway. In the extrinsic pathway, active caspase-8 directly cleaves caspase-3. Activation of the mitochondrial or intrinsic pathway proceeds via caspase-8 mediated cleavage of cytosolic Bid. The truncated form of Bid then translocates to mitochondria, thereby functioning as a BH3-only transducer of the death receptor signal at the cell plasma membrane to mitochondria. Simultaneously, cleaved caspase-8 may inactivate death receptor signaling via RIP1 kinase, by cleaving and inactivating both RIP1 and RIP3. Conversely, RIP1 may act to stimulate TNF apoptosis signaling by promoting activation of caspase-8. In the setting of caspase inhibition or severe energy failure, death receptor signaling may preferentially proceed via RIP1 kinase, a death domain containing protein, that binds the death receptor signaling complex containing the adaptor proteins TRADD and TRAF2 at the cell membrane and then TRADD and FADD and RIP3 as cytosolic complex II. Along with RIP3, RIP 1 kinase, death receptor–mediated cell death occurs with ROS production and a cell death morphology resembling necrosis. Both mitochondrial and NADPH oxidase may be the source of enhanced free radical production in this signaling paradigm. When ubiquitinated and bound to the membrane cytosolic complex I, RIP1 kinase activates downstream kinase pathways, which may also contribute to ROS production (possibly via JNK) and also cleave the IKK subunit from the NF-jB complex, initiating NF-κB proinflammatory/prosurvival signaling. Gender likely also has a determinant effect on cell death phenotype following HI. DISC = “death-induced signaling complex”; FADD = Fas-associated death domain; HI = hypoxia-ischemia; IKK = IkappaB kinase complex; JNK = c-Jun N-terminal kinase; NADPH = nicotinamide adenine dinucleotide phosphate; NF-κB = nuclear factor kappa B; RIP1 = receptor interacting protein 1; RIP3 = receptor interacting protein 3; ROS = reactive oxygen species; TNF = tumor necrosis factor; TRADD = TNF receptor-associated death domain; TRAF2 = TNF receptor-associated factor 2.
